Reaction: H+ + NADPH + O2 + Dodecanoate <-> H2O + NADP+ + Hydroxylated dodecanoate (SABIO-RK)

Bacillus licheniformis: unspecific monooxygenase (EC 1.14.14.1), cypE (Q65GU6). Source: Cloning, expression and characterisation of CYP102A7, a self-sufficient P450 monooxygenase from Bacillus licheniformis (PMID 18483737).
  Dodecanoate + NADPH + H+ + O2 => H2O + NADP+ + Hydroxylated dodecanoate; rate law Michaelis-Menten; recombinant; pH 7.5; Kd(Dodecanoate) 0.000184 ± 7e-06 M, concentration(Dodecanoate) 0 to 0.0003 M, concentration(NADPH) 0.00015 M, Km(Dodecanoate) 0.000102 ± 2.5e-06 M, concentration(unknown compound) 5e-08 to 1.5e-06 M, kcat 27.73 ± 0.6633 s^-1
Bacillus subtilis: unspecific monooxygenase (EC 1.14.14.1), cypB (O08336). Source: Expression, purification, and characterization of Bacillus subtilis cytochromes P450 CYP102A2 and CYP102A3: flavocytochrome homologues of P450 BM3 from Bacillus megaterium (PMID 15122913).
  H+ + NADPH + Dodecanoate + O2 => Hydroxylated dodecanoate + H2O + NADP+; rate law Michaelis-Menten; recombinant; pH 7.4, 30 °C; concentration(Dodecanoate) 0 to 0.001 M, Km(Dodecanoate) 0.000165 ± 2.9e-05 M, concentration(NADPH) 0.0002 M, concentration(unknown compound) 1e-08 to 1e-07 M, Kd(Dodecanoate) 8.78e-05 ± 1.9e-06 M, kcat 1.733 ± 0.1283 s^-1
Bacillus subtilis: unspecific monooxygenase (EC 1.14.14.1), cypD (O08394). Source: Expression, purification, and characterization of Bacillus subtilis cytochromes P450 CYP102A2 and CYP102A3: flavocytochrome homologues of P450 BM3 from Bacillus megaterium (PMID 15122913).
  Dodecanoate + H+ + O2 + NADPH => H2O + NADP+ + Hydroxylated dodecanoate; rate law Hill Cooperativity; recombinant; pH 7.4, 30 °C; Kd(Dodecanoate) 0.00231 ± 0.00099 M, concentration(unknown compound) 1e-08 to 1e-07 M, concentration(Dodecanoate) 0 to 0.001 M, S_half(Dodecanoate) 0.00199 ± 4e-05 M, kcat 26.92 ± 1.567 s^-1, concentration(NADPH) 0.0002 M